Regulator: NOX4
Type: protein
Organism: Homo sapiens
Identifier: Q9NPH5
Protein name: NADPH oxidase 4

Targets:
- NOX4 up-regulates ROS (stimulus). PMID 17237347
- NOX4 up-regulates the quantity of superoxide (small molecule) by chemical modification. PMID 17237347